Organism: Spirodela polyrhiza (Giant duckweed) (Lemna polyrhiza)

Sub-pathway: myo-inositol from D-glucose 6-phosphate
Step 1 of 2: Inositol-3-phosphate synthase, gene TUR1, UniProt P42803, EC 5.5.1.4
  D-glucose 6-phosphate = 1D-myo-inositol 3-phosphate [RHEA:10716]
  Cofactors: NAD(+)
  Location: Cytoplasm, cytosol. Nucleus
  Function: Key enzyme in myo-inositol biosynthesis pathway that catalyzes the conversion of glucose 6-phosphate to 1-myo-inositol 1-phosphate in a NAD-dependent manner.

Pathway: myo-inositol biosynthesis (polyol metabolism) in Spirodela polyrhiza (Giant duckweed) (Lemna polyrhiza).
